Enzyme: heparin-sulfate lyase
EC 4.2.2.8
Class: Lyases > Carbon-oxygen lyases > Acting on polysaccharides
Systematic name: heparin-sulfate lyase
Also called: heparin-sulfate eliminase; heparitin-sulfate lyase; heparitinase I; heparitinase II

Reaction
  Elimination of sulfate
  appears to act on linkages between N-acetyl-D-glucosamine and uronate. Product is an unsaturated sugar.

Comment
  Does not act on N,O-desulfated glucosamine or N-acetyl-O-sulfated glucosamine linkages.

Orthologs
  heparan-sulfate lyase (hepC, K19052)
  heparin/heparan-sulfate lyase (hepB, K19051)

History
  EC 4.2.2.8 created 1972

References
  Hovingh P and Linker A. The enzymatic degradation of heparin and heparitin sulfate. 3. Purification of a heparitinase and a heparinase from flavobacteria. J Biol Chem 245:6170-5 (1970) PMID:5484472
